trans-2-Methyl-5-isopropylhexa-2,5-dienoyl-CoA (Homo sapiens): relations recorded in Recon X
The pairs below are inferred automatically from reactions and complexes. Any citations are for those, not for the pair itself.

trans-2-Methyl-5-isopropylhexa-2,5-dienoyl-CoA is produced from 3-Hydroxy-2,6-dimethyl-5-methylene-heptanoyl-CoA.
trans-2-Methyl-5-isopropylhexa-2,5-dienoyl-CoA is used to produce 3-Hydroxy-2,6-dimethyl-5-methylene-heptanoyl-CoA.